One subsystem of OptFlux repository model iCAC490, a genome-scale metabolic model of Clostridium acetobutylicum ATCC 824: 3 reactions and 3 genes.

1. Tetrahydrofolate:L-glutamate gamma-ligase (ADP-forming), EC 6.3.2.17
   ATP + L-Glutamate + 0.47 H+ + Tetrahydrofolate <=> ADP + Orthophosphate + Tetrahydrofolyl-[Glu](2)  (cytoplasm)
   Genes: CAC2398

2. 2-amino-4-hydroxy-6-hydroxymethyl-7,8-dihydropteridine:4-, EC 2.5.1.15
   4-Aminobenzoate + 2-Amino-4-hydroxy-6-hydroxymethyl-7,8-dihydropteridine => H2O + Dihydropteroate  (cytoplasm)
   Genes: CAC2926

3. 2-amino-4-hydroxy-6-(erythro-1,2,3-trihydroxypropyl), EC 4.2.3.12
   2-Amino-4-hydroxy-6-(erythro-1,2,3-trihydroxypropyl)dihydropteridine <=> 0.28 H+ + Triphosphate + 6-Pyruvoyltetrahydropterin|6-Pyruvoyltetrahydropterin|6-(1,2-Dioxopropyl)-5,6,7,8-tetrahydropterin|6-Pyruvoyl-5,6,7,8-tetrahydropterin  (cytoplasm)
   Genes: Unassigned

Genes: CAC2398, CAC2926, Unassigned

Subsystem: folate biosynthesis